Endometrial carcinoma (EC) cells strategically employ immune checkpoint pathways, with a notable focus on the programmed death-1 (PD-1)/programmed death-ligand 1 (PD-L1) axis
Molecular mechanism of tumor-infiltrating immune cells regulating endometrial carcinoma. Silu Ding, et al. Genes Dis. 2025 May;12(3). PMC11904505, F3

Endometrial carcinoma (EC) cells strategically employ immune checkpoint pathways, with a notable focus on the programmed death-1 (PD-1)/programmed death-ligand 1 (PD-L1) axis. The intricate mechanism, as illustrated, involves the up-regulation of PD-L1 expression by cancer cells, allowing them to interact with PD-1 on T cells. This interaction leads to T cell exhaustion and anergy, effectively suppressing the anti-tumor immune response. Extensive studies have recognized the clinical relevance of these pathways and emphasized their significance in gynecological cancers. Unraveling these complex interactions provides crucial insights for developing immunotherapies tailored to combat EC effectively

Candidate Homo sapiens genes, from OCR of the figure and alias matching: TAM, KRAS, CD4
